FUN14 (SGD:S000000006)
Organism: Saccharomyces cerevisiae S288C
Type: Gene Ontology causal activity model

Annotated activities:
- FUN14 acts in mitochondrion organization [genetic interaction: PMID 27226123]
- FUN14 acts in phospholipid homeostasis [genetic interaction: PMID 27226123]
- FUN14 has no recorded molecular function [no data found: GO_REF:0000015]
Other statements:
- FUN14 (located in mitochondrial outer membrane) [direct assay: PMID 27226123]
- FUN14 (located in mitochondrion) [high throughput direct assay: PMID 14576278]